Organism: Drosophila melanogaster

Components:
1. SCAP (UniProt A1Z6J2)
2. SREBP (UniProt Q9VW37)

Evidence: biological system reconstruction evidence based on inference from background scientific knowledge used in manual assertion (ECO:0005547)
References: PMID 11988566, PMID 11832248

Complex: SREBP-SCAP transcription regulator complex
Complex Portal accession: CPX-25756

Regulates the transcriptional activator activity of SREBP potentially by the bding of phosphatidylethanolamine, the major phospholipid inDrosophila to SCAP, exerting feedback control on the synthesis of fatty acids.

Gene Ontology: fatty acid metabolic process (GO:0006631); SREBP-SCAP complex (GO:0032936); regulation of transcription by RNA polymerase II (GO:0006357)